Schema of GALR1 pathway and function in HNSCC cells
G-Protein-Coupled Receptors: Next Generation Therapeutic Targets in Head and Neck Cancer?. Takeharu Kanazawa, et al. Toxins (Basel). 2015 Aug;7(8):2959-2984. PMC4549734, F2

Schema of GALR1 pathway and function in HNSCC cells. In GALR1-transduced HNSCC cells, galanin stimulates ERK1/2 activation and suppresses cell proliferation. Galanin stimulation increases expression of the cyclin-dependent kinase inhibitors, p27 and p57, and it also reduces cyclin D1 expression. These signaling pathways are sensitive to pertussis toxin (PTX). GALR1 does not appear to be associated with apoptosis.

Possible Homo sapiens genes, matched automatically to the figure's text: EPHB2, MAPK1, MAPK3, IFI27, PSMD9, ZNRD2, DCTN6, TMED7, H3P23, CDKN1C, CORO1A, H3P47
